MNXR103031: Phospholipase D (18:1(11Z)/18:3(5Z,12Z,15Z))

Reaction: Phosphatidylethanolamine (18:1(11Z)/18:3(5Z,9Z,12Z)) (MNXM145917) + H2O (WATER) = 1-(11Z)-octadecenoyl,2-(5Z,9Z,12Z)-octadecatrienoyl-sn-glycerol 3-phosphate (MNXM148582) + ethanolamine (MNXM218)
Not balanced or not checked.
Compounds:
- Phosphatidylethanolamine (18:1(11Z)/18:3(5Z,9Z,12Z)) (MNXM145917; biggM:pe18111Z1835Z9Z12Z)
- H2O (WATER; mnx:WATER), H2O, charge 0, SMILES [H]O[H]
- 1-(11Z)-octadecenoyl,2-(5Z,9Z,12Z)-octadecatrienoyl-sn-glycerol 3-phosphate (MNXM148582; biggM:pa18111Z1835Z9Z12Z)
- ethanolamine (MNXM218; chebi:57603), C2H8NO, charge 1, SMILES [NH3+]CCO

The same reaction in each source database:
- BiGG PLPSD18111Z1835Z9Z12Z (Phospholipase D (18:1(11Z)/18:3(5Z,12Z,15Z))): Ethanolamine + H+ + 1-(11Z)-octadecenoyl,2-(5Z,9Z,12Z)-octadecatrienoyl-sn-glycerol 3-phosphate = H2O H2O + Phosphatidylethanolamine (18:1(11Z)/18:3(5Z,9Z,12Z))
- ModelSEED rxn35202 (phospholipase D (18:1(11Z)/18:3(5Z,12Z,15Z)); R_PLPSD18111Z1835Z9Z12Z): H2O + phosphatidylethanolamine (18:1(11Z)/18:3(5Z,9Z,12Z)) = H+ + Aminoethanol + 1-(11Z)-octadecenoyl,2-(5Z,9Z,12Z)-octadecatrienoyl-sn-glycerol 3-phosphate
